Automatic matches of the figure's words to Homo sapiens gene names (unchecked): AIMP2, CRK, MAPK14, MAPK1, GRAP2, AHSA1, POLDIP2, MAPK11, MAPK12, MAPK13, TEAD1, TEAD2, TEAD3, TEAD4, YAP1, TAFAZZIN, WWTR1, FOS, FOSB, JUN, JUNB, JUND

Caption: Several mechanisms have been shown to regulate TEAD transcriptional activity. Coactivator binding is the most important mechanism of altering TEAD transcriptional activity. YAP/TAZ bind TEAD along with AP-1 to activate transcription of downstream target genes. The transcriptional program driven by the YAP/TAZ, TEAD, AP-1 complex has been shown to be important for cancer progression. VGLL has been shown to compete with YAP/TAZ for TEAD binding. Availability of and competition between coactivators drive different TEAD transcriptional programs. Palmitoylation of TEAD in the central hydrophobic pocket is necessary for protein stability and is also suggested to be important for YAP binding. Osmotic stress acts via p38 to induce TEAD cytoplasmic translocation.
Paper: Regulation of the Hippo pathway transcription factor TEAD. Kimberly C. Lin, et al. Trends Biochem Sci. ;42(11):862-872. PMC5735856, F3
Pathway figure: Regulation of the Hippo pathway transcription factor TEAD
